Candidate Homo sapiens genes, from OCR of the figure and alias matching: DGCR8, ERVW-4, DROSHA, TARBP2, TARBP2P1, NCOA6, DICER1

Caption: Implications of MicroRNA Biogenesis in Endothelial Dysfunction and Vascular Disorders. Illustration of the biogenesis pathways of microRNAs (miRNAs) and their relevance to cellular regulation, with a focus on endothelial nitric oxide synthase (eNOS) modulation and vascular health. MiRNAs are small, non-coding RNAs that regulate gene expression post-transcriptionally. The canonical pathway begins with the transcription of miRNA genes by RNA polymerase II, producing primary miRNAs (pri-miRNAs). These are processed by the Drosha-DGCR8 complex into precursor miRNAs (pre-miRNAs), which are exported to the cytoplasm via Exportin-5. In the cytoplasm, Dicer and TRBP further process pre-miRNAs into miRNA duplexes. One strand of the duplex is incorporated into the miRNA-induced silencing complex (miRISC), guided by Argonaute proteins, to regulate target mRNA. In the non-canonical pathway, some pre-miRNAs bypass Drosha processing and are derived from splicing events, such as mitrons. These alternate pathways highlight the diversity of miRNA processing and its potential dysregulation in pathological states. Specific miRNAs, such as miR-615-5p and miR-138, are further discussed in the review for their roles in modulating the AKT/eNOS pathway, influencing nitric oxide (NO) production, and contributing to endothelial dysfunction. Understanding these pathways provides insights into the mechanisms underlying chronic diseases like diabetes, hypertension, and atherosclerosis, and highlights the therapeutic potential of targeting miRNAs in vascular disorders (Created by BioRender.com)
Paper: MicroRNA-Mediated Regulation of Vascular Endothelium: From Pro-Inflammation to Atherosclerosis. Vinícius Rodrigues Silva, et al. Int J Mol Sci. 2025 Jul;26(13). PMC12249855, F1
Pathway figure: Implications of MicroRNA Biogenesis in Endothelial Dysfunction and Vascular Disorders
